Binding to (interferes with) topoisomerase II enzyme leads to Increase, DNA double-strand breaks
Key event relationship 1634, AOP-Wiki
Upstream event: Binding to (interferes with) topoisomerase II enzyme
Downstream event: Increase, DNA double-strand breaks

Life stages: Embryo (high)
Sex: Mixed

Part of:
- Inhibitor binding to topoisomerase II leading to infant leukaemia (AOP 202)

Description:
Certain TopoII poisons stabilize the intermediate cleavage complex and prevent the religation with appropriate DNA strands. Covalently DNA end-bound TopoII protein is digested and a hanging end is created. The same process happens in the translocation partner gene. Hanging ends of both genes are processed and subsequently joined by non-homologous end joining (Cowell and Austin 2012). Indeed, compounds that increase the rate of DNA cleavage and decrease the rate of DNA religation by topo II enzyme are often referred to as Topo II "poisons" (Nitiss 2009).Topoisomerase poisons stabilize the normally transient topoisomerase-induced DSBs and are potent and widely used anticancer drugs (Cowell and Austin 2012). They interfer with the religation step in the topoisomerase II reaction cycle, leading to the accumulation of DNA DSBs. The inhibition of the religation step will result in the formation of an unusual type of DSB called a cleavage complex, in which the topoisomerase protein remains covalently coupled to the DNA (Cowell and Austin 2012).

Weight of evidence:
All cells have two major forms of topoisomerases; Type I, which make single-stranded cuts in DNA, and Type II enzymes, which cut and pass double-stranded DNA (Nitiss et al 2012). Evidence supporting the causal relationship between etoposide-induced TopoII inhibition, DNA DSB and the MLL rearrangement leading to the fusion gene is strong regarding treatment-related acute leukaemia (Cowell and Austin 2012; Pendleton et al 2014).

Biological plausibility:
The KER as such is biologically plausible and strong . Type II topoisomerases are ubiquitous enzymes which are essential for a number of fundamental DNA processes. As they generate DNA strand breaks, they can potentially fragment the genome. Indeed, while these enzymes are essential for the survival of proliferating cells they can also have significant genotoxic effects by means of accumulation of DNA strand breaks.

Empirical evidence:
A type II topoisomerase can introduce negative supercoils into DNA, all known eukaryotic cells can only relax DNA. The decatenation of interlocked DNA is a critical topoisomerase function, since semi-conservative DNA replication results in catenated sister chromatids. Topoisomerases are important targets for many chemotherapeutic agents. These agents convert their target topoisomerases to DNA-damaging agents. The DNA is cut in both strands and the agents prevent the subsequent DNA-resealing step normally catalyzed by topoisomerases (Nitiss 2009).
Molecular dose-response modelling of etoposide-induced DNA damage response, based on comprehensive in vitro high content imaging in the HT1080 cell model, was developed by Li et al (2014). The model was based on the hypothesis that cells are capable of clearing low-level DNA damage with existing repair capacity, but when the number of DSBs exceeds a certain value, ATM and p53 become fully activated through reversible mechanism, leading to elevated repair capacity. The model was able to capture quantitatively the dose-response relationships of a number of markers observed with etoposide. Especially interesting are the dose-response relationships for activation of p53 and the formation of micronuclei in the target cell model, which indicate point-of-departure concentrations of etoposide in the range of 0.01 to 0.1 µM (Li et al. 2014). This range is in agreement with the finding that in human fetal liver CD34+ cells an increase in DSBs was observed at a concentration of 0.14 µM and MLL translocations were detectable by FISH or flow cytometry at higher concentrations (Moneypenny et al 2006).

Taxonomic applicability:
DNA topoisomerases are ubiquitous enzymes, which control the integrity of double-stranded DNA. They are thus key enzymes at all levels of living organisms. The available evidence suggest that important differences in sensitivity to topoisomerase inhibition might exist among different cell types, depending on the amount of proliferative burden, of the TopoII enzymes and on physiological repair processes. Mesodermal precursor or hematopoietic stem and progenitor cells (HSPCs) are rapidly dividing cells with a high content of TopoII and for these reasons they can be a sensitive target during a critical developmental window (Hernandez and Menendez 2016). In addition, evidence from micronuclei assay studies conducted in untreated and chemical-treated foetuses and newborns show that both the baseline and chemically induced micronuclei frequencies are higher in the foetuses and infants than in adults (Udroiu et al 2016). This is possibly indicating a greater sensitivity to genotoxic insult during development which can be due to the higher proliferation rate and lower ability of DNA repair of the hematopoietic stem cells. However, the role that the different microenvironments (foetal liver, infant bone marrow and adult bone marrow) during ontogenesis can exert on cell sensitivity cannot be ruled out (Udroiu et al. 2016). The existence of relevant interspecies differences is unknown, but it cannot be ruled out presently.

References:
Cowell IG, and Austin CA. 2012. mechanism of generation of Therapy related leukaemia in response to anti-topoisomerase II agents. Int.J.Environ.Res>Public Health. 9, 20175-2091.
Hernandez Jerez AF, Menendez P. Linking pesticide exposure with pediatric leukemia: potential underlying mechanisms. Int J Mol Sci 2016; 17: 461.
Li Z, Sun B, Clewell RA, Adeleye Y, Andersen ME, Zhang Q. Dose-response modeling of etoposide-induced DNA damage response. Toxicological Sciences 2014 Feb;137(2):371-84. doi: 10.1093/toxsci/kft259.
Moneypenny CG, Shao J, Song Y, Gallagher EP. MLL rearrangements are induced by low doses of etoposide in human fetal hematopoietic stem cells. Carcinogenesis. 2006; 27(4):874–81. Epub 2005/12/27. doi: 10.1093/carcin/bgi322
Nitiss JL (2009). Targeting DNA topoisomerase II in cancer chemotherapy. Nat.Rev.Cancer 9 338-350.
Nitiss JL, Soans E, Rogojina A, Seth A, Mishina M. 2012. Topoisomerse Assays. Current Protocol Pharmacol. chapter 3: Unit 3.3.
Pendleton M, Lindsey RH Jr, Felix CA, Grimwade D, Osheroff N. Topoisomerase II and leukemia. Ann N Y Acad Sci. 2014 Mar;1310:98-110. doi: 10.1111/nyas.12358.
Udroiu I., Sgura A. Genotoxicity sensitivity of the developing hematopoietic system. 2012. Mutation Research 2012; 767: 1-7.